Relations of Homo sapiens GRIN2C in Comparative Toxicogenomics Database, through Pathway Commons

GRIN2C is affected by 2,2',4,4'-Tetrabromodiphenyl ether [PMID 22467012, 32756504]; N(alpha)-methyl-L-tryptophan [PMID 31054353]; N-Nitrosopyrrolidine [PMID 32234424]; O-methyleugenol [PMID 32234424]; Resveratrol [PMID 23557933]; aflatoxin B1 [PMID 21641981, 22100608, 23630614, 25378103]; aristolochic acid A [PMID 33212167]; benzo[a]pyrene [PMID 27901495, 32234424]; bisphenol A [PMID 31715268]; cisplatin [PMID 27392435]; cordycepin [PMID 34858524]; ethyl methanesulfonate [PMID 23649840]; excitatory amino acid agonist [PMID 28987794]; fonofos [PMID 22847954]; hydrogen peroxide [PMID 12414654, 20044591]; melphalan [PMID 22363485]; menadione [PMID 12414654]; methotrexate [PMID 21678067]; parathion [PMID 22847954]; propanal [PMID 26079696]; silicon dioxide [PMID 25895662]; terbufos [PMID 22847954]; tert-butyl hydroperoxide [PMID 12414654]; thalidomide [PMID 32756504]; triclosan [PMID 30510588].
GRIN2C is affected by urethane [PMID 28818685]; valproic acid [PMID 29154799].